MNXR158400: Leukotriene-B4 20-Monooxygenase

Reaction: 5,12-dihydroxy-6,8,10,14-eicosatetraenoic acid (MNXM37877) + O2 (MNXM735438) + NADPH (MNXM738702) = NADP(+) (MNXM5) + 20-hydroxy-leukotriene B4 (MNXM727151) + H2O (WATER)
Mass and charge balanced.
Compounds:
- 5,12-dihydroxy-6,8,10,14-eicosatetraenoic acid (MNXM37877; chebi:175298), C20H32O4, charge 0, SMILES CCCCC/C=C/CC(O)/C=C/C=C/C=C/C(O)CCCC(=O)O
- O2 (MNXM735438; chebi:15379), O2, charge 0, SMILES O=O
- NADPH (MNXM738702; chebi:57783), C21H26N7O17P3, charge -4, SMILES NC(=O)C1=CN([C@@H]2O[C@H](COP(=O)([O-])OP(=O)([O-])OC[C@H]3O[C@@H](N4C=NC5=C4N=CN=C5N)[C@H](OP(=O)([O-])[O-])[C@@H]3O)[C@@H](O)[C@H]2O)C=CC1
- NADP(+) (MNXM5; chebi:58349), C21H25N7O17P3, charge -3, SMILES NC(=O)C1=CC=C[N+]([C@@H]2O[C@H](COP(=O)([O-])OP(=O)([O-])OC[C@H]3O[C@@H](N4C=NC5=C4N=CN=C5N)[C@H](OP(=O)([O-])[O-])[C@@H]3O)[C@@H](O)[C@H]2O)=C1
- 20-hydroxy-leukotriene B4 (MNXM727151; chebi:57460), C20H31O5, charge -1, SMILES O=C([O-])CCC[C@H](O)/C=C\C=C\C=C\[C@H](O)C/C=C\CCCCCO
- H2O (WATER; mnx:WATER), H2O, charge 0, SMILES [H]O[H]

The same reaction in each source database:
- BiGG HMR_0981 (Leukotriene-B4 20-Monooxygenase): H2O H2O + Nicotinamide adenine dinucleotide phosphate + 5,12,20-TriHETE = H+ + Nicotinamide adenine dinucleotide phosphate - reduced + O2 O2 + 5,12-Dihydroxy-6,8,10,14-Eicosatetraenoic Acid
